Pathway figure: Metabolism of AdA
Paper: Adrenic acid: A promising biomarker and therapeutic target (Review). Ze Wang, et al. Int J Mol Med. 2025 Feb;55(2). PMC11611323, F2
Text mining of the figure suggests these Homo sapiens genes: ELOVL5, ADA, LOX, DBP, LBP

Caption: Metabolism of AdA. AdA synthesis process primarily depends on the n-6 fatty acid metabolic pathway. AdA is incorporated into the cell membrane for storage; upon stimulation of the cell, AdA is released from the cell membrane via iPLA2β, thereby participating in metabolic generation of various active molecules. (1) AdA is primarily metabolized by the LOX, COX and CYP450 pathways to produce various bioactive lipids. (2) Non-enzymatic oxidation reaction of F2-DH-IsoPs and isofurans is produced by free radical-driven non-enzymatic peroxidation of AdA in the presence of oxidative stress. (3) Peroxisomes β-oxidise AdA and shorten the carbon chain, which is transferred to the mitochondria to participate in the TCA cycle and produce ATP as an energy source. AdA can be reverse-converted by peroxisomal β-oxidation to AA. AdA, adrenic acid; AA, arachidonic acid; iPLA2β, calcium-independent VIA phospholipase A2; LOX, lipoxygenase; COX, cyclooxygenase; CYP, cytochrome P; F2-DH-IsoP, F2-dihomo-isoprostane; TCA, tricarboxylic acid; ELOVL, extra-long-chain fatty acid elongase; HETE, hydroxyeicosatetraenoic acid; PG, prostaglandin; TXA, thromboxane A; EET, epoxyeicosatrienoic; ACS, acyl-CoA synthase; ABC, ATP-binding cassette; ACOX, acyl-coenzyme A oxidase; DBP, D-bifunctional protein
